Organism: Bos taurus
Type: enzyme
General function: Involved in calcium ion binding

Associated metabolites:
Calcium

Protein: Myosin regulatory light polypeptide 9 (gene MYL9, UniProt A1L5B0, BMDBP02756)